Il7r: innate immunity interactions
Curated in InnateDB. Organism: Mus musculus.

- Foxo1 physically associates with Il7r gene (physical association; Il7r DNA). chromatin immunoprecipitation assay, effector T cell, spleen, PMID 23932570
- Gata3 physically associates with Il7r gene (physical association; Il7r DNA). chromatin immunoprecipitation assay, T cell, spleen, PMID 23708251
- Il7 physically associates with Il7r (physical association; Il7r DNA). protein cross-linking with a bifunctional reagent, precursor B cell, PMID 10974032
- Tslp physically associates with Il7r (physical association; Il7r DNA). protein cross-linking with a bifunctional reagent, pre-B cell, pre-B-lymphocyte cell line, PMID 10974032; protein cross-linking with a bifunctional reagent, epithelial cell, embryonic kidney cell line, PMID 10881176
- Tslp physically associates with Il7r (physical association; Il7r DNA). protein cross-linking with a bifunctional reagent, precursor B cell, PMID 10974032
- Tslp physically associates with Il7r (physical association; Il7r DNA). saturation binding, pro-B cell, peripheral blood, PMID 10974032